Pathway figure: Inactivation of PNKP by Mutant ATXN3 Triggers Apoptosis by Activating the DNA Damage-Response Pathway in SCA3
Paper: Inactivation of PNKP by Mutant ATXN3 Triggers Apoptosis by Activating the DNA Damage-Response Pathway in SCA3. Rui Gao, et al. PLoS Genet. 2015 Jan;11(1):e1004834. PMC4295939, F8
Text mining of the figure suggests these Homo sapiens genes: PNKP, PC, ATM, BAX
Text mining of the figure suggests these Mus musculus genes: Pnkp, pc, pk, Atm, Bax

Caption: This atypical interaction perturbs the efficacy of DNA repair, leading to the persistent accumulation of DNA damage/strand breaks in SCA3. The wild-type ATXN3 binds with and stimulates PNKP’s enzymatic activity to repair damaged DNA, contributing to genomic DNA sequence integrity and neuronal survival. By contrast, mutant ATXN3 interacts with and decreases PNKP’s 3’-phosphatase activity, leading to the persistent accumulation of DNA damage in the post-mitotic neurons and resulting in chronic activation of the DNA damage-response ATM→p53 signaling pathway in SCA3. This triggers apoptosis by increasing expression of such p53 target genes as BAX, PUMA and NOXA in SCA3. In parallel, activated ATM phosphorylates c-Abl kinase, which in turn phosphorylates PKCδ, facilitating nuclear translocation of PKCδ and thus further amplifying the pro-apoptotic output in SCA3 ultimately leading to neuronal death in SCA3.
